Rab3 GTPase-activating protein catalytic subunit (gene RAB3GAP1, UniProt Q15042, HMDBP08528, locus 2q21.3); also called RAB3 GTPase-activating protein 130 kDa subunit, Rab3-GAP, Rab3-GAP p130

Organism: Homo sapiens
Location: Cytoplasm
General function: Involved in Rab GTPase activator activity
Specific function: Probable catalytic subunit of a GTPase activating protein that has specificity for Rab3 subfamily (RAB3A, RAB3B, RAB3C and RAB3D). Rab3 proteins are involved in regulated exocytosis of neurotransmitters and hormones. Specifically converts active Rab3-GTP to the inactive form Rab3-GDP. Required for normal eye and brain development. May participate in neurodevelopmental processes such as proliferation, migration and differentiation before synapse formation, and non-synaptic vesicular release of neurotransmitters

Associated metabolites
Guanosine triphosphate

References
PMID 15489334, PMID 17081983, PMID 17974005, PMID 7584044, PMID 9030515, PMID 9852129, PMID 10859313, PMID 15696165